ergosteryl-3beta-O-L-aspartate aminoacylesterase
KEGG reaction R13190

Equation
Ergosteryl-3beta-O-L-aspartate + H2O <=> Ergosterol + L-Aspartate

Compounds
- H2O (C00001, H2O)
- L-Aspartate (C00049, C4H7NO4)
- Ergosterol (C01694, C28H44O)
- Ergosteryl-3beta-O-L-aspartate (C22691, C32H49NO4)

Enzymes
- ergosteryl-3beta-O-L-aspartate hydrolase (EC 3.1.1.121)

Cross-references
- RHEA: 76562
